Glycerophospholipids
organism not stated, Comparative Toxicogenomics Database, MeSH D020404

Interactions in context:
- PLA2G4A protein results in increased cleavage of Glycerophospholipids analog (PMID 24120545)
